Automatic matches of the figure's words to Mus musculus gene names (unchecked): Hif1a, Ccl20, Tnf, Cdh1

Caption: The different effect of nickel ions on oral mucosa/gingiva and skin. (a) Keratinocyte. (b) Fibroblast. (c) B cell. (d) Treg. (e) T cell. (f) APC. (g) KGF receptor. (h) ICAM-1. (i) TLR4. (j) MHC II. In oral mucosa/gingiva, intercellular adhesion molecule 1 (ICAM1) on keratinocyte is elevated by nickel, which facilitates lymphocyte adhesion and chronic inflammation. Nickel ions also increase keratinocyte's proliferation by autocrine pathway to cause gingival hyperplasia. An IL-1α/KGF/KGF receptor positive feedback loop is formed between keratinocyte and fibroblast to further stimulate proliferation. On the other hand, fibroblast is irritated to express anti-inflammatory cytokines IL-10 via TLR4, which dampens immune response. Another pathway of forming immune tolerance is dependent on B cell apoptosis, and nickel ions cause DNA strand breaks of B cell to induce splenic apoptosis. APCs capture the apoptotic bodies and cross-present their peptides to the regulatory T cells which is vital immune cells for systemic tolerance. In skin, keratinocyte suffering nickel exposure secretes higher levels of IL-1β and TNF-α which upregulate MHC II, E-cadherin, and chemokines in APCs. Those APCs present nickel by MHC II molecule to naïve T cells in lymph node to induce allergic contact dermatitis. Another two pathways of dermatitis include that nickel stimulates fibroblast to express HIF-1α, VEGF, and CCL20, and that nickel activates elTh1/Th17 and Th22 cells.
Paper: Immune System Acts on Orthodontic Tooth Movement: Cellular and Molecular Mechanisms. Yajun Gao, et al. Biomed Res Int. 2022;2022:9668610. PMC9626206, F3
Pathway figure: Immune System Acts on Orthodontic Tooth Movement: Cellular and Molecular Mechanisms
